Curated chemical-gene interactions, Comparative Toxicogenomics Database
Organism: Gallus gallus

Interactions in context:
- the compound inhibits the reaction [Testosterone binds to AR protein] (PMID 2053848)
- the compound inhibits the reaction [Progesterone binds to PGR protein] (PMID 2053848)

Compound: 2,2-(2-chlorophenyl-4'-chlorophenyl)-1,1-dichloroethene (MeSH C054919)
